NTH2 (SGD:S000000205)
Organism: Saccharomyces cerevisiae S288C
Type: Gene Ontology causal activity model

Annotated activities:
- NTH2 has alpha,alpha-trehalase activity [PMID 18065618]
- NTH2 acts in trehalose catabolic process [PMID 18065618]
Other statements:
- NTH2 (located in cytoplasm) [PMID 14562095]
- NTH2 (located in mitochondrion) [PMID 14562095]